Curated chemical-gene interactions, Comparative Toxicogenomics Database
Organism: Rattus norvegicus

Interactions in context:
- the compound inhibits the reaction [Sarin analog results in decreased activity of ACHE protein] (PMID 23123249)
- the compound inhibits the reaction [VX-agent analog results in decreased activity of ACHE protein] (PMID 23123249)

Compound: Cholinesterase Reactivators (MeSH D002801)
